Automatic matches of the figure's words to Homo sapiens gene names (unchecked): BTBD9, NLGN4X, OFCC1, DLGAP3, CTNNA3, MRPL21, NRXN1, CTTNBP2, CUL3, SLC1A3, SLITRK1, KCNE2, DRD4, LHX6, YWHAB, CNTNAP2, PSEN2, PSEN1, HNF4A, KCNE1, MYC, MRPL3, PPARA, ADRA1A, DRD1, ADRA2C, DRD3, RCAN1, HDC

Caption: Network of reported candidate genes associated with GTS. This image was produced (by JW) with Ingenuity pathway analysis software and shows how the proteins encoded by the candidate genes reported to be associated with GTS are linked with each other. Please see legend for description of what each symbol and color represents. ADRA1A, adrenoceptor alpha 1A; ADRA2A, adrenoceptor alpha 2A; ADRA2C, adrenoceptor alpha 2C; BTBD9, BTB (POZ) domain containing 9; CaMKII, calcium/calmodulin-dependent protein kinase II; CCT8, chaperonin containing TCP1, subunit 8 (theta); CNTNAP2, contactin-associated protein-like 2; COMT, catechol-O-methyltransferase; CTNNA3, catenin (cadherin-associated protein), alpha 3; CTTNBP2, contactin binding protein 2; CUL3, cullin 3; DBH, dopamine beta-hydroxylase (dopamine beta-monooxygenase); DLGAP3, discs; large (Drosophila) homolog-associated protein 3; DRD1, dopamine receptor D1, DRD2, dopamine receptor D2, DRD3, dopamine receptor D3, DRD4, dopamine receptor D4, ERK 1/2, extracellular signal-regulated kinases 1/2; HDC, histidine decarboxylase, HNF4A, hepatocyte nuclear factor 4 alpha; HTR2A, 5-hydroxytryptamine (serotonin) receptor 2A; G protein-coupled; HTR2C, 5-hydroxytryptamine (serotonin) receptor 2C; G protein-coupled; IL1RN, interleukin 1 receptor antagonist; KCNE1, potassium channel voltage gated subfamily E regulatory beta subunit 1; KCNE2, potassium channel, voltage gated subfamily E regulatory beta subunit 2; LHX6, LIM homeobox 6; MAOA, monoamine oxidase A; MRPL21, mitochondrial ribosomal protein L21; MRPL3, mitochondrial ribosomal protein L3; MYC, v-myc avian myelocytomatosis viral oncogene homolog; NLGN4X, neuroligin 4, X-linked; NRXN1, neurexin 1; OFCC1, orofacial cleft 1 candidate 1; PPARA, peroxisome proliferator-activated receptor alpha; RCAN1, regulator of calcineurin 1; PSEN1/2, presenilin 1/2; SLC1A3, solute carrier family 1 (glial high affinity glutamate transporter), member 3; SLC6A3, solute carrier family 6 (neurotransmitter transporter); member 3; SLC6A4, solute carrier family 6 (neurotransmitter transporter), member 4, SLITRK1, SLIT, and NTRK-like family, member 1; TPH2, tryptophan hydroxylase 2; YWHAB, tyrosine 3-monooxygenase/tryptophan 5-monooxygenase activation protein, beta.
Paper: TS-EUROTRAIN: A European-Wide Investigation and Training Network on the Etiology and Pathophysiology of Gilles de la Tourette Syndrome. Natalie J. Forde, et al. Front Neurosci. 2016;10:384. PMC4994475, F1
Pathway figure: Network of reported candidate genes associated with GTS
